Curcumin (part 2 of 6)
Rattus norvegicus, Comparative Toxicogenomics Database, MeSH D003474

- Curcumin inhibits the reaction [Lipopolysaccharides results in increased expression of CDH2 protein] (PMID 35549587)
- ICAM1 protein affects the reaction [Curcumin inhibits the reaction [Lipopolysaccharides results in increased expression of CDH2 protein]] (PMID 35549587)
- Buthionine Sulfoximine inhibits the reaction [Curcumin results in increased expression of CDKN1A protein] (PMID 17602960)
- Buthionine Sulfoximine inhibits the reaction [Curcumin results in increased expression of CDKN1B protein] (PMID 17602960)
- Curcumin inhibits the reaction [sodium arsenite results in decreased expression of CHAT protein] (PMID 21839772)
- Curcumin inhibits the reaction [sodium arsenite results in decreased expression of CHRM2 mRNA] (PMID 24952339)
- Curcumin inhibits the reaction [Doxorubicin results in increased expression of [CKM protein binds to CKB protein]] (PMID 29315967)
- Curcumin inhibits the reaction [lead acetate results in increased secretion of [CKM protein binds to CKB protein]] (PMID 21378372)
- Curcumin inhibits the reaction [Gentamicins results in increased secretion of CKM protein] (PMID 38056816)
- Curcumin inhibits the reaction [maleic acid results in decreased expression of CLDN2] (PMID 25119790)
- Buthionine Sulfoximine inhibits the reaction [Curcumin results in decreased expression of COL1A1 mRNA] (PMID 17602960)
- Buthionine Sulfoximine inhibits the reaction [Curcumin results in decreased expression of COL1A1 protein] (PMID 17602960)
- Curcumin analog inhibits the reaction [Glucose results in increased expression of COL1A1 mRNA] (PMID 28700904)
- Curcumin inhibits the reaction [Bleomycin results in increased expression of COL1A1 mRNA] (PMID 17434272)
- Curcumin inhibits the reaction [Bleomycin results in increased expression of COL1A1 protein] (PMID 17434272)
- Curcumin inhibits the reaction [Carbon Tetrachloride results in increased expression of COL1A1 mRNA] (PMID 18006644)
- Curcumin inhibits the reaction [Glucose results in increased expression of COL1A1 mRNA] (PMID 28700904)
- Curcumin inhibits the reaction [Thioacetamide results in increased expression of COL1A1 mRNA] (PMID 17355460, 32718261)
- pomegranate fruit rind promotes the reaction [Curcumin inhibits the reaction [Thioacetamide results in increased expression of COL1A1 mRNA]] (PMID 32718261)
- Curcumin inhibits the reaction [Carbon Tetrachloride results in increased expression of COL3A1 mRNA] (PMID 22683883)
- Curcumin analog inhibits the reaction [Glucose results in increased expression of COL4A1 mRNA] (PMID 28700904)
- Curcumin inhibits the reaction [Glucose results in increased expression of COL4A1 mRNA] (PMID 28700904)
- 1,3-dihydro-1-(1-((4-(6-phenyl-1H-imidazo(4,5-g)quinoxalin-7-yl)phenyl)methyl)-4-piperidinyl)-2H-benzimidazol-2-one inhibits the reaction [Curcumin inhibits the reaction [sodium arsenite results in decreased phosphorylation of CREB1 protein]] (PMID 29723552)
- 2-(2-amino-3-methoxyphenyl)-4H-1-benzopyran-4-one inhibits the reaction [Curcumin inhibits the reaction [sodium arsenite results in decreased phosphorylation of CREB1 protein]] (PMID 29723552)
- Curcumin inhibits the reaction [sodium arsenite results in decreased phosphorylation of CREB1 protein] (PMID 27966075, 29723552)
- Curcumin analog inhibits the reaction [Copper Sulfate results in increased secretion of CRP protein] (PMID 30431687)
- Curcumin inhibits the reaction [Copper Sulfate results in increased secretion of CRP protein] (PMID 30431687)
- Curcumin inhibits the reaction [Fructose results in increased expression of CRP protein] (PMID 26713546)
- Curcumin inhibits the reaction [lead acetate results in increased secretion of CRP protein] (PMID 21378372)
- [Curcumin co-treated with arsenite] results in increased expression of CRYAB mRNA (PMID 9764755)
- [Curcumin co-treated with Cadmium Chloride] results in increased expression of CRYAB protein (PMID 9764755)
- Curcumin promotes the reaction [arsenite results in increased expression of CRYAB protein] (PMID 9764755)
- Curcumin inhibits the reaction [bisphenol A results in decreased expression of CTNNB1 mRNA] (PMID 25963729)
- Curcumin results in decreased phosphorylation of and affects the localization of CTNNB1 protein (PMID 25963729)
- Curcumin inhibits the reaction [Isoproterenol results in increased activity of CTSB protein] (PMID 8534267)
- Curcumin inhibits the reaction [Isoproterenol results in decreased activity of CTSD protein] (PMID 8534267)
- Curcumin inhibits the reaction [Isoproterenol results in increased activity of CTSD protein] (PMID 8534267)
- Curcumin inhibits the reaction [[TNF protein co-treated with IL1B protein] results in increased secretion of CXCL2 protein] (PMID 18001810)
- [Zinc binds to Curcumin] which affects the expression of CXCL8 mRNA (PMID 19589337)
- Curcumin inhibits the reaction [Aflatoxin B1 results in increased activity of CYP1A1 protein] (PMID 20015472)
- Curcumin inhibits the reaction [beta-Naphthoflavone results in increased activity of CYP1A1 protein] (PMID 12628514)
- Curcumin inhibits the reaction [Carbon Tetrachloride results in decreased activity of CYP1A1 protein] (PMID 16288784)
- Curcumin inhibits the reaction [Fenitrothion results in increased expression of CYP1A1 mRNA] (PMID 34802538)
- Curcumin inhibits the reaction [Carbon Tetrachloride results in decreased activity of CYP1A2 protein] (PMID 16288784)
- Curcumin inhibits the reaction [Fenitrothion results in increased expression of CYP1A2 mRNA] (PMID 34802538)
- Curcumin inhibits the reaction [CYP2B1 protein results in increased metabolism of nitrosobenzylmethylamine] (PMID 16805852)
- Curcumin inhibits the reaction [Carbon Tetrachloride results in decreased activity of CYP2C9 protein] (PMID 16288784)
- Curcumin inhibits the reaction [Acetaminophen results in increased expression of CYP2E1 mRNA] (PMID 33350580)
- Curcumin inhibits the reaction [Glucose results in decreased expression of DBN1 mRNA] (PMID 23333261)
- Curcumin inhibits the reaction [bisphenol A results in decreased expression of DCX mRNA] (PMID 25963729)
- Curcumin inhibits the reaction [Gentamicins results in increased expression of DES mRNA] (PMID 38056816)
- Curcumin inhibits the reaction [bisphenol A results in increased expression of DKK1 mRNA] (PMID 25963729)
- Curcumin inhibits the reaction [bisphenol A results in increased expression of DKK1 protein] (PMID 25963729)
- Curcumin inhibits the reaction [sodium arsenite results in decreased expression of DLG4 protein] (PMID 29723552)
- Curcumin inhibits the reaction [Potassium Dichromate results in increased expression of DNM1L protein] (PMID 32980475)
- Curcumin inhibits the reaction [sodium arsenite results in decreased expression of DRD2 protein] (PMID 27966075)
- Curcumin promotes the reaction [Lipopolysaccharides results in increased phosphorylation of DUSP1 protein] (PMID 20885979)
- Curcumin inhibits the reaction [bisphenol A results in decreased expression of DVL1 mRNA] (PMID 25963729)
- Curcumin inhibits the reaction [bisphenol A results in decreased expression of DVL1 protein] (PMID 25963729)
- Curcumin inhibits the reaction [EGF protein results in decreased expression of PPARG mRNA] (PMID 17372590)
- Curcumin inhibits the reaction [EGF protein results in decreased expression of PPARG protein] (PMID 17372590)
- Curcumin inhibits the reaction [Carbon Tetrachloride results in increased expression of EGFR mRNA] (PMID 18006644)
- Curcumin inhibits the reaction [Diethylnitrosamine results in increased expression of EGFR mRNA] (PMID 37858842)
- Curcumin inhibits the reaction [Streptozocin results in increased expression of EP300 mRNA] (PMID 22228707)
- Curcumin inhibits the reaction [TP53 protein binds to EP300 protein] (PMID 26612707)
- Curcumin inhibits the reaction [Streptozocin results in increased expression of ERCC1 mRNA] (PMID 22228707)
- Curcumin inhibits the reaction [Streptozocin results in increased expression of ERCC4 mRNA] (PMID 22228707)
- Curcumin inhibits the reaction [F2 protein results in increased expression of ITGA2B protein] (PMID 18565277)
- Curcumin inhibits the reaction [F2 protein results in increased expression of ITGB3 protein] (PMID 18565277)
- Curcumin inhibits the reaction [F2 protein results in increased expression of SELE protein] (PMID 18565277)
- Curcumin inhibits the reaction [F2 protein results in increased expression of SELP protein] (PMID 18565277)
- Curcumin inhibits the reaction [Gentamicins results in increased expression of FABP3 mRNA] (PMID 38056816)
- Curcumin inhibits the reaction [fenpropathrin results in increased expression of FAS mRNA] (PMID 38369055)
- Curcumin inhibits the reaction [fenpropathrin results in increased expression of FASL mRNA] (PMID 38369055)
- Curcumin inhibits the reaction [Cisplatin results in increased expression of FIS1 protein] (PMID 28698153)
- Curcumin inhibits the reaction [Carbon Tetrachloride results in increased expression of FLT1 protein] (PMID 23845850)
- Curcumin inhibits the reaction [sphingosine 1-phosphate results in increased expression of FN1 protein] (PMID 21998146)
- Curcumin inhibits the reaction [Streptozocin results in increased expression of FN1 mRNA] (PMID 22228707)
- [Curcumin co-treated with Manganese] inhibits the reaction [Kainic Acid results in increased expression of FOS protein] (PMID 17827730)
- Curcumin inhibits the reaction [sodium arsenite results in decreased expression of FSHB protein] (PMID 31199764)
- Curcumin inhibits the reaction [Tobacco Smoke Pollution results in decreased expression of FTH1 protein] (PMID 34787501)
- Curcumin inhibits the reaction [Streptozocin results in decreased expression of GAD1 mRNA] (PMID 23267840)
- Curcumin inhibits the reaction [Ketamine results in decreased expression of GCLC mRNA] (PMID 36305173)
- Curcumin inhibits the reaction [Ketamine results in decreased expression of GCLC protein] (PMID 36305173)
- Curcumin promotes the reaction [[Mercuric Chloride results in increased abundance of Mercury] which results in increased expression of GCLC mRNA] (PMID 27837179)
- Curcumin promotes the reaction [[Mercuric Chloride results in increased abundance of Mercury] which results in increased expression of GCLC protein] (PMID 27837179)
- Curcumin results in increased activity of [GCLC protein binds to GCLM protein] (PMID 17602960)
- Curcumin inhibits the reaction [bisphenol A results in increased expression of GFAP mRNA] (PMID 25963729)
- Curcumin inhibits the reaction [Thioacetamide results in increased expression of GGT1 protein] (PMID 24704557)
- [Arsenic Trioxide co-treated with Curcumin] inhibits the reaction [Cisplatin results in increased expression of GLI1 protein] (PMID 31612257)
- Curcumin inhibits the reaction [Cisplatin results in increased expression of GLI1 protein] (PMID 31612257)
- Curcumin inhibits the reaction [Cisplatin results in increased expression of GLI2 protein] (PMID 31612257)
- Curcumin promotes the reaction [Arsenic Trioxide inhibits the reaction [Cisplatin results in increased expression of GLI2 protein]] (PMID 31612257)
- Curcumin inhibits the reaction [aristolochic acid I results in increased activity of GOT1 protein] (PMID 36037877)
- Curcumin inhibits the reaction [ferric sulfate results in increased activity of GOT1 protein] (PMID 16956363)
- Curcumin inhibits the reaction [Iron results in increased activity of GOT1 protein] (PMID 16956363)
- [Curcumin analog co-treated with Hydrogels] inhibits the reaction [Aflatoxin B1 results in increased activity of GPT protein] (PMID 27288928)
- Curcumin inhibits the reaction [Acetaminophen affects the activity of GPT protein] (PMID 20804811)
- Curcumin inhibits the reaction [aristolochic acid I results in increased activity of GPT protein] (PMID 36037877)
- Curcumin inhibits the reaction [Cadmium Chloride results in increased activity of GPT protein] (PMID 29421648)
- Curcumin inhibits the reaction [Fenitrothion results in increased expression of GPT protein] (PMID 34802538)
- Curcumin inhibits the reaction [ferric sulfate results in increased activity of GPT protein] (PMID 16956363)
- Curcumin inhibits the reaction [Iron results in increased activity of GPT protein] (PMID 16956363)
- Curcumin inhibits the reaction [Tartrazine results in increased activity of GPT protein] (PMID 28239801)
- Curcumin inhibits the reaction [Thioacetamide results in increased activity of GPT protein] (PMID 32718261)
- Curcumin inhibits the reaction [Thioacetamide results in increased expression of GPT protein] (PMID 24704557)
- pomegranate fruit rind promotes the reaction [Curcumin inhibits the reaction [Thioacetamide results in increased activity of GPT protein]] (PMID 32718261)
- [Curcumin co-treated with Vitamin E] inhibits the reaction [Thyroxine results in increased expression of GPX1 protein] (PMID 19914224)
- Curcumin inhibits the reaction [Streptozocin results in decreased expression of GPX1 mRNA] (PMID 23267840)
- Curcumin inhibits the reaction [Thyroxine results in decreased expression of GPX1 mRNA] (PMID 19914224)
- Curcumin inhibits the reaction [Tobacco Smoke Pollution results in decreased expression of GPX4 protein] (PMID 34787501)
- Curcumin inhibits the reaction [Streptozocin results in increased expression of GRIA4 protein] (PMID 23267840)
- Curcumin inhibits the reaction [sodium arsenite results in decreased expression of GRIN1 mRNA] (PMID 29723552)
- Curcumin inhibits the reaction [sodium arsenite results in decreased expression of GRIN1 protein] (PMID 29723552)
- Curcumin inhibits the reaction [Streptozocin results in increased expression of GRIN1 mRNA] (PMID 23267840)
- Curcumin inhibits the reaction [Streptozocin results in increased expression of GRIN1 protein] (PMID 23267840)
- Curcumin inhibits the reaction [aluminum acetate results in decreased expression of GRIN2A protein] (PMID 25496357)
- Curcumin inhibits the reaction [sodium arsenite results in decreased expression of GRIN2A mRNA] (PMID 29723552)
- Curcumin inhibits the reaction [sodium arsenite results in decreased expression of GRIN2A protein] (PMID 29723552)
- Curcumin inhibits the reaction [aluminum acetate results in decreased expression of GRIN2B protein] (PMID 25496357)
- Chitosan promotes the reaction [Curcumin inhibits the reaction [fenpropathrin results in decreased expression of GSDMD mRNA]] (PMID 38369055)
- Curcumin inhibits the reaction [fenpropathrin results in decreased expression of GSDMD mRNA] (PMID 38369055)
- 2-(4-morpholinyl)-8-phenyl-4H-1-benzopyran-4-one inhibits the reaction [Curcumin inhibits the reaction [sodium arsenite results in decreased phosphorylation of GSK3B protein]] (PMID 29723552)
- Curcumin inhibits the reaction [bisphenol A results in decreased phosphorylation of GSK3B protein] (PMID 25963729)
- Curcumin inhibits the reaction [bisphenol A results in increased expression of GSK3B mRNA] (PMID 25963729)
- Curcumin inhibits the reaction [bisphenol A results in increased phosphorylation of and affects the localization of GSK3B protein] (PMID 25963729)
- Curcumin inhibits the reaction [[Copper Sulfate results in increased abundance of Copper] which results in decreased phosphorylation of GSK3B protein] (PMID 34577062)
- Curcumin inhibits the reaction [sodium arsenite results in decreased phosphorylation of GSK3B protein] (PMID 27966075, 29723552)
- Curcumin inhibits the reaction [Streptozocin results in decreased phosphorylation of GSK3B protein] (PMID 25541178)
- Curcumin analog inhibits the reaction [Monocrotaline results in increased activity of GSR protein] (PMID 31407471)
- Curcumin analog inhibits the reaction [sodium arsenite results in decreased activity of GSR protein] (PMID 24347089)
- [Curcumin co-treated with Vitamin E] inhibits the reaction [Thyroxine results in decreased expression of GSR mRNA] (PMID 19914224)
- Curcumin inhibits the reaction [Fenitrothion results in decreased activity of GSR protein] (PMID 34802538)
- Curcumin inhibits the reaction [Hexachlorocyclohexane results in decreased activity of GSR protein] (PMID 21976817)
- Curcumin inhibits the reaction [sodium arsenite results in decreased activity of GSR protein] (PMID 24347089)
- Curcumin inhibits the reaction [Thyroxine results in decreased expression of GSR mRNA] (PMID 19914224)
- Curcumin inhibits the reaction [Isoproterenol results in increased activity of GUSB protein] (PMID 8534267)
- Curcumin inhibits the reaction [fenpropathrin results in increased expression of GZMA mRNA] (PMID 38369055)
- Curcumin analog inhibits the reaction [Copper Sulfate results in increased expression of HAVCR1 protein] (PMID 30431687)
- Curcumin inhibits the reaction [Cadmium Chloride results in increased export of HAVCR1 protein] (PMID 29421648)
- Curcumin inhibits the reaction [Copper Sulfate results in increased expression of HAVCR1 protein] (PMID 30431687)
- Curcumin inhibits the reaction [Gentamicins results in increased expression of HAVCR1 mRNA] (PMID 38056816)
- Curcumin inhibits the reaction [maleic acid results in increased expression of HAVCR1 protein] (PMID 25119790)
- Curcumin inhibits the reaction [Carbon Tetrachloride results in increased expression of HIF1A mRNA] (PMID 23845850)
- Curcumin inhibits the reaction [Carbon Tetrachloride results in increased expression of HIF1A protein] (PMID 23845850)
- bisphenol A diglycidyl ether inhibits the reaction [Curcumin inhibits the reaction [Lipopolysaccharides results in increased expression of HMGB1 protein]] (PMID 29480285)
- Curcumin inhibits the reaction [Carbon Tetrachloride affects the localization of and affects the secretion of HMGB1 protein] (PMID 22683883)
- Curcumin inhibits the reaction [Carbon Tetrachloride results in increased expression of HMGB1 mRNA] (PMID 22683883)
- Curcumin inhibits the reaction [Carbon Tetrachloride results in increased expression of HMGB1 protein] (PMID 22683883)
- Curcumin inhibits the reaction [Lipopolysaccharides results in increased expression of HMGB1 protein] (PMID 29480285)
- bisphenol A diglycidyl ether inhibits the reaction [Curcumin inhibits the reaction [Lipopolysaccharides results in decreased expression of HMOX1 protein]] (PMID 29480285)
- [Curcumin co-treated with Fructose] results in increased expression of HMOX1 protein (PMID 25268984)
- Curcumin inhibits the reaction [Acetaminophen results in decreased expression of HMOX1 protein] (PMID 33350580)
- Curcumin inhibits the reaction [aristolochic acid I results in decreased expression of HMOX1 mRNA] (PMID 36037877)
- Curcumin inhibits the reaction [aristolochic acid I results in decreased expression of HMOX1 protein] (PMID 36037877)
- Curcumin inhibits the reaction [Atrazine results in increased activity of HMOX1 protein] (PMID 24863870)
- Curcumin inhibits the reaction [decamethrin results in decreased expression of HMOX1 protein] (PMID 31454128)
- Curcumin inhibits the reaction [Ethanol results in decreased activity of HMOX1 protein] (PMID 20080166)
- Curcumin inhibits the reaction [Gentamicins results in increased expression of HMOX1 mRNA] (PMID 38056816)
- Curcumin inhibits the reaction [Ketamine results in decreased expression of HMOX1 mRNA] (PMID 36305173)
- Curcumin inhibits the reaction [Ketamine results in decreased expression of HMOX1 protein] (PMID 36305173)
- Curcumin inhibits the reaction [Lipopolysaccharides results in decreased expression of HMOX1 protein] (PMID 29480285)
- Curcumin inhibits the reaction [Paraquat results in increased activity of HMOX1 protein] (PMID 25169090)
- Curcumin inhibits the reaction [sodium arsenite results in decreased expression of HMOX1 protein] (PMID 24952339, 27966075)
- Curcumin inhibits the reaction [Streptozocin results in decreased expression of HMOX1 protein] (PMID 25541178)
- Curcumin inhibits the reaction [Thioacetamide results in decreased expression of HMOX1 mRNA] (PMID 32718261)
- Curcumin promotes the reaction [Diethylhexyl Phthalate results in increased expression of HMOX1 mRNA] (PMID 26361869)
- Curcumin promotes the reaction [[Mercuric Chloride results in increased abundance of Mercury] which results in increased expression of HMOX1 mRNA] (PMID 27837179)
- Curcumin promotes the reaction [[Mercuric Chloride results in increased abundance of Mercury] which results in increased expression of HMOX1 protein] (PMID 27837179)
- Curcumin promotes the reaction [NFE2L2 protein binds to HMOX1 enhancer] (PMID 18006204)
- Curcumin promotes the reaction [Sildenafil Citrate results in increased expression of HMOX1 mRNA] (PMID 17627722)
- Curcumin promotes the reaction [Sildenafil Citrate results in increased expression of HMOX1 protein] (PMID 17627722)
- Curcumin results in increased expression of and results in increased activity of HMOX1 protein (PMID 18006204, 18784349)
- pomegranate fruit rind promotes the reaction [Curcumin inhibits the reaction [Thioacetamide results in decreased expression of HMOX1 mRNA]] (PMID 32718261)
- Quartz promotes the reaction [Curcumin results in increased expression of HMOX1 mRNA] (PMID 18001810)
- [Sitagliptin Phosphate co-treated with Curcumin] inhibits the reaction [decamethrin results in decreased expression of HMOX1 protein] (PMID 31454128)
- tin protoporphyrin IX inhibits the reaction [Curcumin results in increased activity of HMOX1 protein] (PMID 18784349)
- [arsenite co-treated with Curcumin] results in increased phosphorylation of HSF1 protein (PMID 9764755)
- Curcumin promotes the reaction [Diethylhexyl Phthalate results in increased expression of HSP90AB1 mRNA] (PMID 26361869)
- Curcumin promotes the reaction [Diethylhexyl Phthalate results in increased expression of HSPA1A mRNA] (PMID 26361869)
- Curcumin inhibits the reaction [Streptozocin results in increased expression of HSPB1 protein] (PMID 18204486)
- Curcumin promotes the reaction [Isoproterenol results in increased expression of HSPB1 protein] (PMID 20125031)
- Curcumin promotes the reaction [Diethylhexyl Phthalate results in increased expression of HSPD1 mRNA] (PMID 26361869)
- Curcumin analog inhibits the reaction [Glucose results in increased expression of ICAM1 mRNA] (PMID 28700904)
- Curcumin inhibits the reaction [Glucose results in increased expression of ICAM1 mRNA] (PMID 28700904)
- Curcumin inhibits the reaction [Lipopolysaccharides results in increased expression of ICAM1 mRNA] (PMID 20885979)
- Curcumin inhibits the reaction [Lipopolysaccharides results in increased expression of ICAM1 protein] (PMID 35549587)
- Curcumin inhibits the reaction [Methotrexate results in increased expression of ICAM1 mRNA] (PMID 20885979)
- ICAM1 protein affects the reaction [Curcumin affects the reaction [Lipopolysaccharides affects the expression of IL10 protein]] (PMID 35549587)
- ICAM1 protein affects the reaction [Curcumin affects the reaction [Lipopolysaccharides affects the expression of IL6 protein]] (PMID 35549587)
- ICAM1 protein affects the reaction [Curcumin affects the reaction [Lipopolysaccharides affects the expression of TNF protein]] (PMID 35549587)
- ICAM1 protein affects the reaction [Curcumin inhibits the reaction [Lipopolysaccharides results in increased phosphorylation of NFKBIA protein]] (PMID 35549587)
- ICAM1 protein affects the reaction [Curcumin inhibits the reaction [Lipopolysaccharides results in increased phosphorylation of RELA protein]] (PMID 35549587)
- Curcumin inhibits the reaction [Carbon Tetrachloride results in increased expression of IFNG protein] (PMID 18006644)
- Curcumin inhibits the reaction [Doxorubicin results in increased expression of IFNG protein] (PMID 34047412)
- Curcumin inhibits the reaction [Streptozocin results in decreased expression of IFNG protein] (PMID 25541178)
- Curcumin inhibits the reaction [Trinitrobenzenesulfonic Acid results in increased expression of IFNG mRNA] (PMID 16782535, 16867261)
- Curcumin inhibits the reaction [Trinitrobenzenesulfonic Acid results in increased expression of IFNG protein] (PMID 16867261)
- Curcumin affects the reaction [Lipopolysaccharides affects the expression of IL10 protein] (PMID 35549587)
- Curcumin analog inhibits the reaction [Copper Sulfate results in decreased secretion of IL10 protein] (PMID 30431687)
- Curcumin inhibits the reaction [Copper Sulfate results in decreased secretion of IL10 protein] (PMID 30431687)
- Curcumin inhibits the reaction [Cyclophosphamide results in decreased expression of IL10 protein] (PMID 37955270)
- Curcumin inhibits the reaction [Methotrexate results in decreased secretion of IL10 protein] (PMID 20885979)
- Curcumin inhibits the reaction [Trinitrobenzenesulfonic Acid results in decreased expression of IL10 mRNA] (PMID 15604057, 16867261)
- Curcumin inhibits the reaction [Trinitrobenzenesulfonic Acid results in increased expression of IL12B mRNA] (PMID 16867261)
- Curcumin inhibits the reaction [Soot results in increased secretion of IL1A protein] (PMID 19782127)
- Chitosan promotes the reaction [Curcumin inhibits the reaction [fenpropathrin results in increased expression of IL1B mRNA]] (PMID 38369055)
- Curcumin analog inhibits the reaction [Monocrotaline results in increased expression of IL1B protein] (PMID 31407471)
- Curcumin inhibits the reaction [Acetaminophen results in increased expression of IL1B mRNA] (PMID 33350580)
- Curcumin inhibits the reaction [[boldenone undecylenate results in increased abundance of boldenone] which results in increased expression of IL1B mRNA] (PMID 34719837)
- Curcumin inhibits the reaction [Carbon Tetrachloride results in increased expression of IL1B mRNA] (PMID 17383825)
- Curcumin inhibits the reaction [Carbon Tetrachloride results in increased expression of IL1B protein] (PMID 17383825)
- Curcumin inhibits the reaction [decamethrin results in increased expression of IL1B protein] (PMID 31454128)
- Curcumin inhibits the reaction [Doxorubicin results in increased expression of IL1B protein] (PMID 29315967)
- Curcumin inhibits the reaction [Ethanol results in increased expression of IL1B mRNA] (PMID 17887948)
- Curcumin inhibits the reaction [fenpropathrin results in increased expression of IL1B mRNA] (PMID 38369055)
- Curcumin inhibits the reaction [Freund's Adjuvant results in increased secretion of IL1B protein] (PMID 38056805)
- Curcumin inhibits the reaction [Lipopolysaccharides results in increased expression of IL1B mRNA] (PMID 18368483)
- Curcumin inhibits the reaction [Soot results in increased secretion of IL1B protein] (PMID 19782127)
- Curcumin inhibits the reaction [Streptozocin results in decreased expression of IL1B protein] (PMID 25541178)
- Curcumin inhibits the reaction [Thioacetamide results in increased expression of IL1B protein] (PMID 32718261)
- Curcumin inhibits the reaction [Trinitrobenzenesulfonic Acid results in increased expression of IL1B mRNA] (PMID 15604057, 15793857, 16782535)
- pomegranate fruit rind promotes the reaction [Curcumin inhibits the reaction [Thioacetamide results in increased expression of IL1B protein]] (PMID 32718261)
- [Sitagliptin Phosphate co-treated with Curcumin] inhibits the reaction [decamethrin results in increased expression of IL1B protein] (PMID 31454128)
- Curcumin inhibits the reaction [Carbon Tetrachloride results in decreased expression of IL2RA protein] (PMID 18340409)
- Curcumin inhibits the reaction [Trinitrobenzenesulfonic Acid results in decreased expression of IL4 mRNA] (PMID 16782535, 16867261)
- Curcumin inhibits the reaction [Trinitrobenzenesulfonic Acid results in decreased expression of IL4 protein] (PMID 16867261)
- bisphenol A diglycidyl ether inhibits the reaction [Curcumin inhibits the reaction [Lipopolysaccharides results in increased expression of IL6 protein]] (PMID 29480285)
- Curcumin affects the reaction [Lipopolysaccharides affects the expression of IL6 protein] (PMID 35549587)
- Curcumin analog inhibits the reaction [Glucose results in increased expression of IL6 mRNA] (PMID 28700904)
- Curcumin inhibits the reaction [Acetaminophen results in increased expression of IL6 mRNA] (PMID 33350580)
- Curcumin inhibits the reaction [Carbon Tetrachloride results in increased expression of IL6 mRNA] (PMID 17383825, 22683883)
- Curcumin inhibits the reaction [Carbon Tetrachloride results in increased expression of IL6 protein] (PMID 18006644)
- Curcumin inhibits the reaction [Colistin results in increased expression of IL6 protein] (PMID 30138604)
- Curcumin inhibits the reaction [[Copper Sulfate results in increased abundance of Copper] which results in increased expression of IL6 protein] (PMID 34577062)
- Curcumin inhibits the reaction [Cyclophosphamide results in increased expression of IL6 protein] (PMID 37955270)
- Curcumin inhibits the reaction [decamethrin results in increased expression of IL6 protein] (PMID 31454128)
- Curcumin inhibits the reaction [Freund's Adjuvant results in increased secretion of IL6 protein] (PMID 38056805)
- Curcumin inhibits the reaction [[Lipopolysaccharides co-treated with Tobacco Smoke Pollution] results in increased expression of IL6 protein] (PMID 28951138)
- Curcumin inhibits the reaction [Lipopolysaccharides results in increased expression of IL6 protein] (PMID 29480285)
- Curcumin inhibits the reaction [Rotenone results in increased expression of IL6 protein] (PMID 34042043)
- Curcumin inhibits the reaction [sodium arsenite results in increased expression of IL6 protein] (PMID 31199764)
- Curcumin inhibits the reaction [Soot results in increased secretion of IL6 protein] (PMID 19782127)
- Curcumin inhibits the reaction [Streptozocin results in increased expression of IL6 protein] (PMID 24760747)
